ModelSEED biochemistry: EC 3.1.27

20 reactions.

RXN0-5361.c (rxn26311): RNA-Holder <=> 23-cyclic-nucloetide-PO4 + 3-phosphooligonucleotides. EC 3.1.27.-; MetaCyc RXN0-5361; not balanced as written (MI:H:-1/O:-1|CI:-1)
base-non-specific ribonuclease (rxn17839): H2O + RNA-Holder <=> 3-Prime-Ribonucleoside-Monophosphates + 3-phosphooligonucleotides. EC 3.1.27.1; MetaCyc 3.1.27.1-RXN, 3.1.27.5-RXN; also called Escherichia coli ribonuclease I'; Escherichia coli ribonuclease II; RNAase CL; RNase (non-base specific); not balanced as written (MI:H:-2/O:-1|CI:-2)
unnamed reaction (rxn40666): H2O + RNA-Holder <=> H+ + 3-Prime-Phosphate-Terminated-RNAs + 5Prime-OH-Terminated-RNAs. EC 3.1.27.1; MetaCyc 3.1.27.5-RXN
Bacillus subtilis ribonuclease (rxn17841): H2O + RNA-Holder <=> 23-Cyclic-Nucleotides. EC 3.1.27.2; MetaCyc 3.1.27.2-RXN; also called Proteus mirabilis RNase; ribonucleate nucleotido-2'-transferase (cyclizing); not balanced as written (CPDFORMERROR)
unnamed reaction (rxn46624): RNA-Holder <=> 5Prime-OH-Terminated-RNAs + Cyclic-Phosphate-Terminated-RNAs. EC 3.1.27.2; MetaCyc RXN-19924
unnamed reaction (rxn45204): H2O + RNA-Containing-Guanosine <=> H+ + 5Prime-OH-Terminated-RNAs + RNA-3prime-Guanosine-3prime-P. EC 3.1.27.3; MetaCyc 3.1.27.3-RXN
purine-specific RNase (rxn17842): H2O + RNA-Holder <=> 3-Phosphomonucleotides + 3-phosphooligonucleotides. EC 3.1.27.4; MetaCyc 3.1.27.3-RXN, 3.1.27.4-RXN, RXN0-4701; also called Pleospora RNase; RNase U2; RNase U3; Trichoderma koningi RNase III; not balanced as written (MI:H:-2/O:-1|CI:-2)
unnamed reaction (rxn41361): H2O + RNA-Containing-Adenosine <=> H+ + 5Prime-OH-Terminated-RNAs + RNA-3prime-Adenosine-3prime-P. EC 3.1.27.4; MetaCyc RXN-19928
unnamed reaction (rxn40793): H2O + RNA-Containing-Cytidine <=> H+ + 5Prime-OH-Terminated-RNAs + RNA-3prime-Cytidine-3prime-P. EC 3.1.27.5; MetaCyc RXN-19932
RXN0-6526.c (rxn26423): 23S-rRNAs <=> 2 ssRNAs. EC 3.1.27.6; MetaCyc RXN0-6526; not balanced as written (CPDFORMERROR)
RXN0-6526.p (rxn26424): 23S-rRNAs <=> 2 ssRNAs. EC 3.1.27.6; MetaCyc RXN0-6526; not balanced as written (CPDFORMERROR); obsolete duplicate of rxn26423
RXN0-6527.c (rxn26425): rRNA-Holder <=> 2 ssRNAs. EC 3.1.27.6; MetaCyc RXN0-6527; not balanced as written (CPDFORMERROR)
RXN0-6527.p (rxn26426): rRNA-Holder <=> 2 ssRNAs. EC 3.1.27.6; MetaCyc RXN0-6527; not balanced as written (CPDFORMERROR); obsolete duplicate of rxn26425
ribonuclease F (rxn17845): H2O + tRNA-precursors <=> 3-phosphooligonucleotides + 5-hydroxyoligonucleotides. EC 3.1.27.7; MetaCyc 3.1.27.7-RXN; also called ribonuclease F (E. coli); not balanced as written (CPDFORMERROR)
unnamed reaction (rxn43270): H2O + tRNA-precursors <=> H+ + 3-Prime-Phosphate-Terminated-RNAs + 5Prime-OH-Terminated-RNAs. EC 3.1.27.7; MetaCyc 3.1.27.7-RXN
ribonuclease V (rxn17846): H2O + Poly-A-Tails <=> 3'-AMP. EC 3.1.27.8; MetaCyc 3.1.27.8-RXN; also called endoribonuclease V; not balanced as written (MI:C:-10/H:-12/N:-5/O:-10/P:-2/R:-2|CI:1)
unnamed reaction (rxn44012): H2O + Poly-A-Tails <=> 2 3'-AMP. EC 3.1.27.8; MetaCyc 3.1.27.8-RXN; not balanced as written (MI:O:-3/P:-1/R:-2|CI:-1)
transfer ribonucleate intron endoribonuclease (rxn17847): CPD0-2350 <=> Pre-tRNA-3-prime-half-molecules + Pre-tRNA-5-prime-half-molecules + tRNA-Introns. EC 3.1.27.9, 4.6.1.16; MetaCyc 3.1.27.9-RXN; also called splicing endonuclease; tRNA splicing endonuclease; tRNA-intron endonuclease; tRNATRPintron endonuclease; not balanced as written (CPDFORMERROR)
transfer ribonucleate intron endoribonuclease (rxn17848): CPD0-2350 <=> Pre-tRNA-3-prime-half-molecules + Pre-tRNA-5-prime-half-molecules + tRNA-Introns. EC 3.1.27.9, 4.6.1.16; MetaCyc 3.1.27.9-RXN; also called splicing endonuclease; tRNA splicing endonuclease; tRNA-intron endonuclease; tRNATRPintron endonuclease; not balanced as written (CPDFORMERROR); obsolete duplicate of rxn17847
alpha-sarcin (rxn17840): H2O + 28S-rRNAs <=> 28S-rRNA-Fragments. EC 3.1.27.10, 3.2.2.22; MetaCyc 3.1.27.10-RXN, 3.2.2.22-RXN; also called rRNA endonuclease; not balanced as written (CPDFORMERROR)